HSPA8-HSPBP1-STUB1 complex
Homo sapiens, CORUM

The cochaperone STUB1 (CHIP) is able to switch chaperone activity from protein folding to protein degradation by virtue of its ubiquitin ligase activity. Complex formation between HspBP1, HSPA8 (Hsc70) and STUB1 is necessary for HspBP1 to exert its STUB1-inhibiting activity.

Synonyms: CHIP-HSC70-HSPBP1 complex
Functions: negative regulation of proteasomal ubiquitin-dependent protein catabolic process
Cell line: HeLa cells
Purification: anti tag coimmunoprecipitation
Reference: PMID 15215316

Subunits (3):
- HSPA8 (heat shock protein family A (Hsp70) member 8): Heat shock cognate 71 kDa protein
- HSPBP1 (HSPA (Hsp70) binding protein 1): Hsp70-binding protein 1
- STUB1 (STIP1 homology and U-box containing protein 1): E3 ubiquitin-protein ligase CHIP
